MNXR123776: arachidonate 15-lipoxygenase

Reaction: (17S)-hydroperoxy-(4Z,7Z,10Z,13Z,15E,19Z)-docosahexaenoate = (4Z,7Z,10Z,13Z,16Z,19Z)-docosahexaenoate + O2
Mass and charge balanced.
EC numbers: 1.13.11.33 (arachidonate 15-lipoxygenase)

The same reaction in each source database:
- MetaCyc RXN66-510: (4Z,7Z,10Z,13Z,16Z,19Z)-docosahexaenoate + dioxygen => (17S)-HpDHA
- Rhea 50840: (4Z,7Z,10Z,13Z,16Z,19Z)-docosahexaenoate + O2 = (17S)-hydroperoxy-(4Z,7Z,10Z,13Z,15E,19Z)-docosahexaenoate
- ModelSEED rxn44569: O2 + Docosahexaenoic acid = (4Z,7Z,10Z,13Z,15E,17S,19Z)-17-hydroperoxydocosa-4,7,10,13,15,19-hexaenoate
